EC 1.14.14.74: albendazole monooxygenase (hydroxylating)

Other names: CYP2J2
Class: Oxidoreductases (EC 1.-.-.-) > Acting on paired donors, with incorporation or reduction of molecular oxygen. The oxygen incorporated need not be derived from O2 (EC 1.14.-.-) > With reduced flavin or flavoprotein as one donor, and incorporation of one atom of oxygen (EC 1.14.14.-)
Reaction catalysed:
- albendazole + reduced [NADPH--hemoprotein reductase] + O2 = hydroxyalbendazole + oxidized [NADPH--hemoprotein reductase] + H2O + H(+)
Rhea reactions: albendazole + reduced [NADPH--hemoprotein reductase] + O2 = hydroxyalbendazole + oxidized [NADPH--hemoprotein reductase] + H2O + H(+) (RHEA:56288)
Comments:
- CYP2J2 is a microsomal cytochrome P450 monooxygenase that catalyzes the hydroxylation of the terminal carbon of the propylsulfanyl chain in albendazole, a broad-spectrum anthelmintic used against gastrointestinal nematodes and the larval stages of cestodes. cf. EC 1.14.14.73.
Cofactors recorded on its proteins: heme (1)
Pathways recorded on its proteins:
- Lipid metabolism; arachidonate metabolism (1)

Swiss-Prot proteins (1 in 1 organisms):
- Homo sapiens (Human): CYP2J2 (P51589)
